MNXR191510: reaction in the MetaNetX namespace

Reaction: 2,2'-azino-bis-(3-ethylbenzothiazoline-6-sulfonate) radical + e(-) (MNXM861) = 2,2'-azino-bis-(3-ethylbenzothiazoline-6-sulfonate) (MNXM14106)
Not balanced or not checked.
Compounds:
- 2,2'-azino-bis-(3-ethylbenzothiazoline-6-sulfonate) radical (named as in the source reaction)
- e(-) (MNXM861; chebi:10545)
- 2,2'-azino-bis-(3-ethylbenzothiazoline-6-sulfonate) (MNXM14106; metacycM:CPD-12796), C18H16N4O6S4, charge -2, SMILES CCN1C2=C(C=C(S(=O)(=O)[O-])C=C2)S/C1=N\N=C1\SC2=C(C=CC(S(=O)(=O)[O-])=C2)N1CC

The same reaction in each source database:
- ModelSEED rxn45442: e- + 2,2'-azino-bis-(3-ethylbenzothiazoline-6-sulfonate) radical cation = H+ + 2,2'-azino-bis-(3-ethylbenzothiazoline-6-sulfonate)
